Nlrp5 (MGI:MGI:1345193)
Organism: Mus musculus
Type: Gene Ontology causal activity model

Annotated activities:
- Nlrp5 acts causally upstream of or within in utero embryonic development [mutant phenotype: PMID 18804437]
- Nlrp5 acts causally upstream of or within embryo implantation [mutant phenotype: PMID 18804437]
- Nlrp5 acts causally upstream of or within protein-containing complex assembly [mutant phenotype: PMID 18804437]
- Nlrp5 acts causally upstream of or within regulation of RNA stability [mutant phenotype: PMID 11062459]
- Nlrp5 acts causally upstream of or within regulation of protein stability (input Khdc3) [mutant phenotype: PMID 18057100]
- Nlrp5 acts causally upstream of or within fertilization [mutant phenotype: PMID 11062459]
- Nlrp5 acts causally upstream of or within animal organ morphogenesis [mutant phenotype: PMID 10754103]
- Nlrp5 acts causally upstream of or within intracellular protein localization (occurs in oocyte; primary input Padi6) [mutant phenotype: PMID 20830304]
- Nlrp5 has protein binding; input Nlrp9b [physical interaction: PMID 32413845]
- Nlrp5 has protein binding; input Ooep [physical interaction: PMID 18804437]
- Nlrp5 has protein binding; input Tle6 [physical interaction: PMID 18804437]
- Nlrp5 has protein binding; input Khdc3 [physical interaction: PMID 18057100, PMID 18804437]
- Nlrp5 has protein binding; input Khdc3; occurs in egg cell [physical interaction: PMID 18057100]
Other statements:
- Nlrp5 (located in apical cortex (part of 2-cell stage embryo)) [direct assay: PMID 18057100]
- Nlrp5 (located in apical cortex (part of egg cell)) [direct assay: PMID 18057100]
- Nlrp5 (located in apical cortex (part of oocyte)) [direct assay: PMID 18057100]
- Nlrp5 (located in cell cortex (part of animal zygote)) [direct assay: PMID 19376971]
- Nlrp5 (located in cell cortex) [direct assay: PMID 18804437]
- Nlrp5 (located in cytoplasm (part of oocyte)) [direct assay: PMID 20830304]
- Nlrp5 (located in cytosol) [direct assay: PMID 10433232]
- Nlrp5 (part of protein-containing complex) [direct assay: PMID 18804437]
- Nlrp5 (part of subcortical maternal complex) [direct assay: PMID 32413845]